galactinol--raffinose galactosyltransferase
Rhea reaction RHEA:20776

Enzyme classification: EC 2.4.1.67, galactinol--raffinose galactosyltransferase
Equation: alpha-D-galactosyl-(1->3)-1D-myo-inositol + raffinose = stachyose + myo-inositol
Left side:
- alpha-D-galactosyl-(1->3)-1D-myo-inositol [α-D-galactosyl-(1→3)-1D-myo-inositol]: CHEBI:17505; formula C12H22O11, charge 0; SMILES OC[C@H]1O[C@H](O[C@@H]2[C@@H](O)[C@H](O)[C@@H](O)[C@H](O)[C@@H]2O)[C@H](O)[C@@H](O)[C@H]1O
- raffinose: CHEBI:16634; formula C18H32O16, charge 0; SMILES OC[C@H]1O[C@H](OC[C@H]2O[C@H](O[C@]3(CO)O[C@H](CO)[C@@H](O)[C@@H]3O)[C@H](O)[C@@H](O)[C@@H]2O)[C@H](O)[C@@H](O)[C@H]1O
Right side:
- stachyose: CHEBI:17164; formula C24H42O21, charge 0; SMILES OC[C@H]1O[C@H](OC[C@H]2O[C@H](OC[C@H]3O[C@H](O[C@]4(CO)O[C@H](CO)[C@@H](O)[C@@H]4O)[C@H](O)[C@@H](O)[C@@H]3O)[C@H](O)[C@@H](O)[C@H]2O)[C@H](O)[C@@H](O)[C@H]1O
- myo-inositol: CHEBI:17268; formula C6H12O6, charge 0; SMILES O[C@H]1[C@H](O)[C@@H](O)[C@H](O)[C@@H](O)[C@H]1O
Reaction SMILES (left to right): OC[C@H]1O[C@H](O[C@@H]2[C@@H](O)[C@H](O)[C@@H](O)[C@H](O)[C@@H]2O)[C@H](O)[C@@H](O)[C@H]1O.OC[C@H]1O[C@H](OC[C@H]2O[C@H](O[C@]3(CO)O[C@H](CO)[C@@H](O)[C@@H]3O)[C@H](O)[C@@H](O)[C@@H]2O)[C@H](O)[C@@H](O)[C@H]1O>>OC[C@H]1O[C@H](OC[C@H]2O[C@H](OC[C@H]3O[C@H](O[C@]4(CO)O[C@H](CO)[C@@H](O)[C@@H]4O)[C@H](O)[C@@H](O)[C@@H]3O)[C@H](O)[C@@H](O)[C@H]2O)[C@H](O)[C@@H](O)[C@H]1O.O[C@H]1[C@H](O)[C@@H](O)[C@H](O)[C@@H](O)[C@H]1O
Status: approved, chemically balanced.
Gene Ontology function: GO:0047268 galactinol-raffinose galactosyltransferase activity
Cross-references: MetaCyc 2.4.1.67-RXN; KEGG R03418

Enzymes curated in Swiss-Prot (1 proteins, 1 organisms):
- Pisum sativum (Garden pea) (Lathyrus oleraceus): STS1, Stachyose synthase (Q93XK2; experimental; PMID:11675396)

Literature: PMID:11675396
